MNXR201314: reaction in the MetaNetX namespace

Reaction: beta-D-glucose + N-hexadecanoylsphinganine = beta-D-glucosyl-(1<->1')-N-hexadecanoylsphinganine + H2O
Mass and charge balanced.
Compounds:
- beta-D-glucose (MNXM1364060; chebi:15903), C6H12O6, charge 0, SMILES OC[C@H]1O[C@@H](O)[C@H](O)[C@@H](O)[C@@H]1O
- N-hexadecanoylsphinganine (MNXM46082; chebi:67042), C34H69NO3, charge 0, SMILES CCCCCCCCCCCCCCCC(=O)N[C@@H](CO)[C@H](O)CCCCCCCCCCCCCCC
- beta-D-glucosyl-(1<->1')-N-hexadecanoylsphinganine (MNXM55030; chebi:84782), C40H79NO8, charge 0, SMILES CCCCCCCCCCCCCCCC(=O)N[C@@H](CO[C@@H]1O[C@H](CO)[C@@H](O)[C@H](O)[C@H]1O)[C@H](O)CCCCCCCCCCCCCCC
- H2O (WATER; mnx:WATER), H2O, charge 0, SMILES [H]O[H]

The same reaction in each source database:
- Rhea 69711: beta-D-glucosyl-(1<->1')-N-hexadecanoylsphinganine + H2O = N-hexadecanoylsphinganine + beta-D-glucose
